iYS854: Reactions with no subsystem
Organism: Staphylococcus aureus subsp. aureus USA300_TCH1516
55 reactions and 1 gene.

1. Metb1 (rev) (METB2)
   O Acetyl L homoserine + L-Cysteine <=> Acetate + L-Cystathionine  (cytosol)
   Genes: USA300HOU_RS01905

2. AMDGLCt
   Alpha-Methyl-D-glucoside [extracellular space] <=> Alpha-Methyl-D-glucoside [cytosol]

3. 2-Oxobutanoate transport (transport mechanism unknown - evidence from biolog data) (2OBUT_Et)
   2-Oxobutanoate [extracellular space] <=> 2-Oxobutanoate [cytosol]

4. DCAACPt
   Decanoyl-ACP (n-C10:0ACP) [extracellular space] <=> Decanoyl-ACP (n-C10:0ACP) [cytosol]

5. R acetoin diffusion (ACTNdiff)
   R Acetoin [extracellular space] <=> R Acetoin [cytosol]

6. R R  butanediol transport (BTDt_RR)
   R R 2 3 Butanediol [cytosol] <=> R R 2 3 Butanediol [extracellular space]

7. HMR 9638 (HMR_9638)
   4-Aminobutanal [cytosol] <=> 4-Aminobutanal [extracellular space]

8. L arabinitol transport via passive diffusion (ABTt)
   L Arabinitol [extracellular space] <=> L Arabinitol [cytosol]

9. Xylitol transport via passive diffusion (XYLTt)
   Xylitol [extracellular space] <=> Xylitol [cytosol]

10. Cellobiose transport (transport mechanism unknown - evidence from biolog data) (CELLB_Et)
   Cellobiose [extracellular space] <=> Cellobiose [cytosol]

11. Transport of N-Formimidoyl-L-Glutamate (FORGLUt)
   N-Formimidoyl-L-glutamate [cytosol] <=> N-Formimidoyl-L-glutamate [extracellular space]

12. OXAt_1
   Oxalate [extracellular space] <=> Oxalate [cytosol]

13. Alpha,alpha'-Trehalose 6-phosphate transport (transport mechanism unknown - evidence from biolog data) (TRE6P_Et)
   Alpha,alpha'-Trehalose 6-phosphate [extracellular space] <=> Alpha,alpha'-Trehalose 6-phosphate [cytosol]

14. D-Mannitol 1-phosphate transport (transport mechanism unknown - evidence from biolog data) (MNL1P_Et)
   D-Mannitol 1-phosphate [extracellular space] <=> D-Mannitol 1-phosphate [cytosol]

15. Butyryl-ACP (n-C4:0ACP) transport (transport mechanism unknown - evidence from biolog data) (BUTACP_Et)
   Butyryl-ACP (n-C4:0ACP) [extracellular space] <=> Butyryl-ACP (n-C4:0ACP) [cytosol]

16. Transport of N-Acetyl-L-Glutamate, Diffusion (ACGLUtd)
   N-Acetyl-L-glutamate [cytosol] <=> N-Acetyl-L-glutamate [extracellular space]

17. Acetamide transport, extracellular (ADtr)
   Acetamide [extracellular space] <=> Acetamide [cytosol]

18. MNXR68734 (4HBAt)
   4-Hydroxy-benzyl alcohol [extracellular space] <=> 4-Hydroxy-benzyl alcohol [cytosol]

19. SALCt
   Salicylate [extracellular space] <=> Salicylate [cytosol]

20. Glyoxylate transport (GLXt)
   Glyoxylate [cytosol] <=> Glyoxylate [extracellular space]

21. Transport of Dihydroxyacetone Phosphate (DHAPtr)
   Dihydroxyacetone phosphate [extracellular space] <=> Dihydroxyacetone phosphate [cytosol]

22. Amino Acid-Polyamine-Organocation (APC) TCDB:2.A.3.3.2 (r0817)
   L-Citrulline [cytosol] <=> L-Citrulline [extracellular space]

23. N-Acetyl-D-glucosamine 1-phosphate transport (transport mechanism unknown - evidence from biolog data) (ACGAM1P_Et)
   N-Acetyl-D-glucosamine 1-phosphate [extracellular space] <=> N-Acetyl-D-glucosamine 1-phosphate [cytosol]

24. ARBT6Pt
   Arbutin 6-phosphate [extracellular space] <=> Arbutin 6-phosphate [cytosol]

25. Trans-4-Hydroxy-L-proline transport (transport mechanism unknown - evidence from biolog data) (4HPRO_LT_Et)
   Trans 4 Hydroxy L proline [extracellular space] <=> Trans 4 Hydroxy L proline [cytosol]

26. G6P_Bt
   Beta D glucose 6 phosphate [extracellular space] <=> Beta D glucose 6 phosphate [cytosol]

27. Propanoyl phosphate transport (transport mechanism unknown - evidence from biolog data) (PPAP_Et)
   Propanoyl phosphate [extracellular space] <=> Propanoyl phosphate [cytosol]

28. D-ribose transport via diffusion (RIBt)
   D-Ribose [extracellular space] => D-Ribose [cytosol]

29. D glucosamine 6 phosphate reversible uniport (GAM6Pt)
   D-Glucosamine 6-phosphate [extracellular space] <=> D-Glucosamine 6-phosphate [cytosol]

30. Hypoxanthine transport (HYXNt)
   Hypoxanthine [extracellular space] <=> Hypoxanthine [cytosol]

31. 5-Dehydro-D-gluconate transport (transport mechanism unknown - evidence from biolog data) (5DGLCN_Et)
   5-Dehydro-D-gluconate [extracellular space] <=> 5-Dehydro-D-gluconate [cytosol]

32. D-Galacturonate transport (transport mechanism unknown - evidence from biolog data) (GALUR_Et)
   D-Galacturonate [extracellular space] <=> D-Galacturonate [cytosol]

33. D-Allose transport (transport mechanism unknown - evidence from biolog data) (ALL_D_Et)
   D-Allose [extracellular space] <=> D-Allose [cytosol]

34. Myo-Inositol transport (transport mechanism unknown - evidence from biolog data) (INOST_Et)
   Myo-Inositol [extracellular space] <=> Myo-Inositol [cytosol]

35. Ethanolamine transport via diffusion  extracellular (ETHAt)
   Ethanolamine [extracellular space] <=> Ethanolamine [cytosol]

36. L-Lyxose transport (transport mechanism unknown - evidence from biolog data) (LYX_L_Et)
   L-Lyxose [extracellular space] <=> L-Lyxose [cytosol]

37. Glycolate transport via diffusion (GLYCLTt)
   Glycolate [extracellular space] <=> Glycolate [cytosol]

38. L-Rhamnose transport (transport mechanism unknown - evidence from biolog data) (RMN_Et)
   L-Rhamnose [extracellular space] <=> L-Rhamnose [cytosol]

39. N-Acetylgalactosamine Export (ACGALtr)
   N-Acetyl-D-galactosamine [cytosol] <=> N-Acetyl-D-galactosamine [extracellular space]

40. Major Facilitator(MFS) TCDB:2.A.1.44.1 (r2535)
   L-Homoserine [extracellular space] <=> L-Homoserine [cytosol]

41. Acetoacetate transport (transport mechanism unknown - evidence from biolog data) (ACAC_Et)
   Acetoacetate [extracellular space] <=> Acetoacetate [cytosol]

42. Salicin transport (transport mechanism unknown - evidence from biolog data) (RBL_B_Et)
   Salicin [extracellular space] <=> Salicin [cytosol]

43. L-tartrate transport (transport mechanism unknown - evidence from biolog data) (TARTR_L_Et)
   L-tartrate [extracellular space] <=> L-tartrate [cytosol]

44. L arabinoase extracellular transport (ARAB_Lt)
   L-Arabinose [extracellular space] <=> L-Arabinose [cytosol]

45. D-Galactarate transport (transport mechanism unknown - evidence from biolog data) (GALCT_D_Et)
   D-Galactarate [extracellular space] <=> D-Galactarate [cytosol]

46. D-tartrate transport (transport mechanism unknown - evidence from biolog data) (TARTR_D_Et)
   D-tartrate [extracellular space] <=> D-tartrate [cytosol]

47. D xylose reversible transport (XYLt)
   D-Xylose [extracellular space] <=> D-Xylose [cytosol]

48. L-Fucose transport (transport mechanism unknown - evidence from biolog data) (FUC_L_Et)
   L-Fucose [extracellular space] <=> L-Fucose [cytosol]

49. Tyraminium Transport, Cytosol (TYMte)
   Tyramine [cytosol] <=> Tyramine [extracellular space]

50. D-Malate transport (transport mechanism unknown - evidence from biolog data) (MAL_D_Et)
   D-Malate [extracellular space] <=> D-Malate [cytosol]

51. Assumed Passive Diffusion into Extracellular Space (12PPDRte)
   (R)-Propane-1,2-diol [cytosol] <=> (R)-Propane-1,2-diol [extracellular space]

52. Quinate transport (transport mechanism unknown - evidence from biolog data) (QUIN_Et)
   Quinate [extracellular space] <=> Quinate [cytosol]

53. Melibiose transport (transport mechanism unknown - evidence from biolog data) (MELIB_Et)
   Melibiose [extracellular space] <=> Melibiose [cytosol]

54. L-glutamatetransport via diffusion (GLUt3)
   L-Glutamate [cytosol] => L-Glutamate [extracellular space]

55. Diffusion of aspartate into blood (ASPte)
   L-Aspartate [cytosol] => L-Aspartate [extracellular space]